# References for The PhiX174 Tube-forming Spike Protein H (PhiX174-H) Family (TC 1.K.3)

Sun, L., L.N. Young, X. Zhang, S.P. Boudko, A. Fokine, E. Zbornik, A.P. Roznowski, I.J. Molineux, M.G. Rossmann, and B.A. Fane. (2014). Icosahedral bacteriophage ΦX174 forms a tail for DNA transport during infection. Nature 505: 432-435.